Participants:
- urea: CHEBI:16199; formula CH4N2O, charge 0; SMILES NC(N)=O
- H(+) [hydron]: CHEBI:15378; formula H, charge 1; SMILES [H+]
- isocyanate [isocyanic acid]: CHEBI:29202; formula CHNO, charge 0; SMILES N=C=O
- NH4(+) [ammonium]: CHEBI:28938; formula H4N, charge 1; SMILES [NH4+]
Reaction SMILES (left to right): NC(N)=O.[H+]>>N=C=O.[H][N+]([H])([H])[H]
Status: approved, chemically balanced.

Literature: PMID:16076178

These participants make up RHEA:25338: urea + H(+) = isocyanate + NH4(+)
